RHEA:26498: delphinidin 3-O-(6''-O-malonyl)-beta-D-glucoside + UDP-alpha-D-glucose = delphinidin 3-O-(6''-O-malonyl)-beta-D-glucoside-3'-O-beta-D-glucoside + UDP

Left side:
- delphinidin 3-O-(6''-O-malonyl)-beta-D-glucoside [delphinidin 3-O-(6''-O-malonyl)-β-D-glucoside(2−)]: CHEBI:77887; formula C24H20O15, charge -2; SMILES O=C([O-])CC(=O)OC[C@H]1O[C@@H](Oc2cc3c([O-])cc([O-])cc3[o+]c2-c2cc(O)c(O)c(O)c2)[C@H](O)[C@@H](O)[C@@H]1O
- UDP-alpha-D-glucose [UDP-α-D-glucose(2−)]: CHEBI:58885; formula C15H22N2O17P2, charge -2; SMILES O=c1ccn([C@@H]2O[C@H](COP(=O)([O-])OP(=O)([O-])O[C@H]3O[C@H](CO)[C@@H](O)[C@H](O)[C@H]3O)[C@@H](O)[C@H]2O)c(=O)[nH]1
Right side:
- delphinidin 3-O-(6''-O-malonyl)-beta-D-glucoside-3'-O-beta-D-glucoside [delphinidin-5-olate 3-O-(6''-O-carboxylatoacetyl)-β-D-glucoside-3'-O-β-D-glucoside(1−)]: CHEBI:58913; formula C30H31O20, charge -1; SMILES O=C([O-])CC(=O)OC[C@H]1O[C@@H](Oc2cc3c([O-])cc(O)cc3[o+]c2-c2cc(O)c(O)c(O[C@@H]3O[C@H](CO)[C@@H](O)[C@H](O)[C@H]3O)c2)[C@H](O)[C@@H](O)[C@@H]1O
- UDP [UDP(3−)]: CHEBI:58223; formula C9H11N2O12P2, charge -3; SMILES O=c1ccn([C@@H]2O[C@H](COP(=O)([O-])OP(=O)([O-])[O-])[C@@H](O)[C@H]2O)c(=O)[nH]1
Reaction SMILES (left to right): O=C([O-])CC(=O)OC[C@H]1O[C@@H](OC2=CC3=C([O-])/C=C([O-])\C=C\3[O+]=C2C2=CC(O)=C(O)C(O)=C2)[C@H](O)[C@@H](O)[C@@H]1O.O=C1C=CN([C@@H]2O[C@H](COP(=O)([O-])OP(=O)([O-])O[C@H]3O[C@H](CO)[C@@H](O)[C@H](O)[C@H]3O)[C@@H](O)[C@H]2O)C(=O)N1>>O=C([O-])CC(=O)OC[C@H]1O[C@@H](OC2=CC3=C([O-])C=C(O)C=C3[O+]=C2C2=CC(O[C@@H]3O[C@H](CO)[C@@H](O)[C@H](O)[C@H]3O)=C(O)C(O)=C2)[C@H](O)[C@@H](O)[C@@H]1O.O=C1C=CN([C@@H]2O[C@H](COP(=O)([O-])OP(=O)([O-])[O-])[C@@H](O)[C@H]2O)C(=O)N1
Status: approved, chemically balanced.
Cross-references: MetaCyc RXN-8208; KEGG R07913
Comment: RHEA:26498 part of RHEA:32355

Literature: PMID:17668234
